S-adenosylmethioninamine biosynthesis in Shigella dysenteriae serotype 1 (strain Sd197)

Class: Amine and polyamine biosynthesis

Sub-pathway: S-adenosylmethioninamine from S-adenosyl-L-methionine
Step 1 of 1: S-adenosylmethionine decarboxylase proenzyme, gene speD (SDY_0027), UniProt Q32K91, EC 4.1.1.50
  S-adenosyl-L-methionine + H(+) = S-adenosyl 3-(methylsulfanyl)propylamine + CO2 [RHEA:15981]
  Cofactors: pyruvate
  Evidence for the pathway: by sequence model
